Pathway figure: Maize plant response drought stress
Paper: Effects of maize organ-specific drought stress response on yields from transcriptome analysis. Baomei Wang, et al. BMC Plant Biol. 2019;19:335. PMC6676540, F7
Automatic matches of the figure's words to Homo sapiens gene names (unchecked): ETF1, ARR3, EBF1, NLRP1, ARF4, HBS1L, EBF2, SPINT2, HK3, MAPK6, ELF3, ACACA, ACACB, CDKN2A, MAT1A, MAP2K4, RPN1

Caption: DEGs in the ear leaf (drought/normal) at the 5DAP stage involved in the plant hormone signaling pathway summary of the maize plant response drought stress. DEGs in the ear leaf (drought/normal) at the 5DAP stage involved in the ABA (a), auxin (b), cytokine (c) and ethylene (d) signaling pathway. e Summary of the whole plant response and organ-specific response process and their correlation to the final yield of maize under drought conditions. All the plants were grown and treated as described in Fig. . The ear leaf from drought stress and control plants was collected for RNA sequencing. The absolute values of log2 (drought/control) ≥1 and FDR < 0.001 were used as the criteria for DEGs. The color of the box represents up (red) and down (green)-regulated (drought/normal) genes, and the value in the box is the log2 (drought/normal) of the genes in the ear leaf (drought/normal) at the 5DAP stage
